Emerging targets for glioblastoma stem cell therapy
Emerging targets for glioblastoma stem cell therapy. Ahmad R. Safa, et al. J Biomed Res. 2016 Jan;30(1):19-31. PMC4726830, F3

A complex signaling pathway governs self-renewal, stemness, and maintenance of CSGs. Proteins in these pivotal cellular pathways including several plasma membrane receptors, cytoplasmic signaling proteins, specific transcription factors, growth factors, and ligands have the potential to be targeted for eradicating GSCs.

Possible Homo sapiens genes, matched automatically to the figure's text: GRB2, PTEN, SRC, MTOR, MLST8, RICTOR, MELK
